Organism: Homo sapiens
Source: Surfaceome, functional category of intercellular communication
Parent category: transporter

Members (32):
ATP1B1, ATP1B2, ATP1B3, ATP1B4, ATP4B, CACHD1, CACNG1, CACNG2, CACNG3, CACNG4, CACNG5, CACNG6, CACNG7, CACNG8, KCNMB1, KCNMB2, KCNMB3, KCNMB4, NKAIN1, NKAIN2, NKAIN3, PKD1, PKD1L1, PKD1L2, PKD1L3, PKDREJ, SCN1B, SCN2B, SCN3B, SCN4B, TMEM235, TMEM37

Category: auxillarytransportunit